Organism: Arabidopsis thaliana
Assembly: Heterotetramer

Components:
- jasmonates (CHEBI:24937), 1 copy
- zinc(2+) (CHEBI:29105), 3 copies
- COI1 (Coronatine-insensitive protein 1, UniProt O04197), 1 copy
- ASK19 (SKP1-like protein 19, UniProt O81058), 1 copy
- RBX1B (RING-box protein 1b, UniProt Q9M2B0), 1 copy
- CUL2 (Cullin-2, UniProt Q9SRZ0), 1 copy

EC: 2.3.2.27
Evidence: biological system reconstruction evidence based on inference from background scientific knowledge used in manual assertion (ECO:0005547)
References: PMID 21554755, PMID 20927106

Complex: SCF(COI1) ubiquitin ligase complex, variant CUL2-RBX1B-ASK19
Complex Portal accession: CPX-1512
Also called: CRL1 complex; Cullin-RING Ligase 1 complex; Cullin-RING ubiquitin Ligase 1 complex; Cullin-Really Interesting New Gene E3 Ligase 1; Cullin-RING E3 ubiquitin ligase 1; SCF-COI1 ubiquitin-ligase complex

SCF(COI1) is a member of the SCF (Skp1-Cullin-F-box) E3 ubiquitin ligase family, which catalyse the last step of ubiquitination cascade, promoting transfer of ubiquitin from an E2 enzyme to form a covalent bond with a substrate lysine. It perceives jasmonate signal and degrades Jasmonate ZIM Domain (JAZ) proteins, which repress the transcription factor MYC2 (Q39204) that binds to cis-acting elements of jasmonate response genes.

Properties: CUL2 is rigid and elongated and functions as a scaffold in the complex. ASK19 binds to the N-terminal Cullin repeat region 1 of CUL2 (CR1) and acts as an adapter recruiting the F-box protein COI1 which binds jasmonate and the substrate JAZ proteins. RBX1B binds to the C-terminal cullin-homology domain of CUL2 (CH) and recruits the E2 enzyme. N-terminal tri-helical F-box motif of COI1 binds to ASK19 via its C-terminal horseshoe-shaped solenoid domain formed by 18 tandem leucine-rich repeats (LRR). The top surface of the COI1 LRR domain has three long intra-repeat loops (loop-2, loop-12 and loop-14) that are involved in hormone and polypeptide substrate binding. The short Glu200-Val220 sequence of JAZ family protein TIFY10A (Q9LMA8) functions as the JAZ1 degron. Inositol pentakisphosphate functions as a cofactor of COI1 and potentiates jasmonate perception by the complex.

Gene Ontology: SCF ubiquitin ligase complex (GO:0019005); jasmonic acid mediated signaling pathway (GO:0009867); response to jasmonic acid (GO:0009753)